Nr0b2 (nuclear receptor subfamily 0, group B, member 2)
Mus musculus, TRRUST v2

Content: regulatory links found by sentence-based text mining and checked by hand

Activated targets (2):
- Bglap (bone gamma carboxyglutamate protein): PMID 21147283
- Nr5a2 (nuclear receptor subfamily 5, group A, member 2): PMID 19638401, 20375098

Repressed targets (17):
- Bhmt (betaine-homocysteine methyltransferase): PMID 25701738
- Cdkn1a (cyclin dependent kinase inhibitor 1A): PMID 17074765
- Cyp7a1 (cytochrome P450, family 7, subfamily a, polypeptide 1): PMID 17145766, 21963511, 22034226, 23038264
- Cyp8b1 (cytochrome P450, family 8, subfamily b, polypeptide 1): PMID 22034226
- Mir127 (microRNA 127): PMID 18776219
- Mir433 (microRNA 433): PMID 18776219
- Mtf1 (metal response element binding transcription factor 1): PMID 22362755
- Mttp (microsomal triglyceride transfer protein): PMID 17526026
- Neurod1 (neurogenic differentiation 1): PMID 14752053
- Npas2 (neuronal PAS domain protein 2): PMID 25212631
- Pparg (peroxisome proliferator activated receptor gamma): PMID 16803864
- Ppargc1a (peroxisome proliferative activated receptor, gamma, coactivator 1 alpha): PMID 16213225
- Serpine1 (serine (or cysteine) peptidase inhibitor, clade E, member 1): PMID 17074765
- Slc40a1 (solute carrier family 40 (iron-regulated transporter), member 1): PMID 20674862
- Slc51b (solute carrier family 51, beta subunit): PMID 16357058
- Smad3 (SMAD family member 3): PMID 17074765
- Smad7 (SMAD family member 7): PMID 17074765
